# ADSL
Type: protein
Organism: Homo sapiens
Identifier: P30566
Protein name: Adenylosuccinate lyase

Curated causal relations that act on it:
1. EGLN2 (Prolyl hydroxylase EGLN2) up-regulates the activity of ADSL by hydroxylation at Pro24 (LASRYASpEMCFVFS).
  Evidence (PMID 31729379; Homo sapiens, HEK-293 cell): ADSL is hydroxylated by EglN2 on Proline 24. An integrated transcriptomics and metabolomics analysis reveals that ADSL activates the oncogenic cMYC pathway by regulating cMYC protein level via a mechanism requiring ADSL proline 24 hydroxylation. ADSL regulates cMYC protein level through adenosine levels